Escherichia coli O178 O-antigen
KEGG glycan G12996
Also called: (Gal)1 (GalA)1 (GalNAc)1 (GlcNAc)1 (Ribf)1 (*)2

[Properties]
Composition: (Gal)1 (GalA)1 (GalNAc)1 (GlcNAc)1 (Ribf)1 (*)2

[Classification]
O-antigens > Escherichia

[Comment]
H7

[Cross-references]
GlyTouCan: G31519FO
JCGGDB: JCGG-STR018944

[References]
Ali T et al. Structural studies of the O-antigenic polysaccharides from the enteroaggregative  Escherichia coli strain 522/C1 and the international type strain from Escherichia coli O 178. Carbohydr Res 340:2010-4 (2005) PMID:16005446
